RBM39: pathway-derived functional interactions
Reactome functional interaction network. Organism: Homo sapiens.

- RBM39 acts on [catalysis, same complex, shared input] CCAR1, CDC40, CHERP, DDX42, DDX46, DHX15, DNAJC8, PHF5A, PPP1R8, PUF60, RBM17, RBM5, SF3A1, SF3A2, SF3A3, SF3B1, SF3B2, SF3B3, SF3B4, SF3B5, SF3B6, SMNDC1, SNRPA1, SNRPB2, SNRPN, TCERG1, U2SURP.
- RBM39 acts on [catalysis, shared input] ACIN1, BUD13, MFAP1, PNN, PQBP1, PRPF38A, RBMX2, RNPS1, SAP18, SNIP1, UBL5, WBP11, WBP4, ZMAT2.
- RBM39 acts on and is acted on by [catalysis, same complex, shared input] SNRPB, SNRPD1, SNRPD2, SNRPD3, SNRPE, SNRPF, SNRPG.
- RBM39 is acted on by [expression control] PPARGC1A, YY1.
- RBM39 is functionally linked, without direction, to [same complex, shared input] ALYREF, DDX23, DDX39B, DDX5, DHX9, EFTUD2, FUS, GTF2F1, GTF2F2, HNRNPA1, HNRNPA2B1, HNRNPA3, HNRNPC, HNRNPD, HNRNPF, HNRNPH1, HNRNPH2, HNRNPK, HNRNPL, HNRNPM, HNRNPR, HNRNPU, HTATSF1, IK, LSM2, LSM3, LSM4, LSM5, LSM6, LSM7, LSM8, LUC7L3, MTREX, NCBP1, NCBP2, PCBP1, PCBP2, POLR2A, POLR2B, POLR2C, POLR2D, POLR2E, POLR2F, POLR2G, POLR2H, POLR2I, POLR2J, POLR2K, POLR2L, PPIH, PRP4K, PRPF3, PRPF31, PRPF4, PRPF40A, PRPF6, PRPF8, PTBP1, RBM10, RBM25, RBM42, RBM7, RBMX, SART1, SF1, SMU1, SNRNP200, SNRNP27, SNRNP40, SNRNP70, SNRPA, SNRPC, SNU13, SRRM1, SRRM2, SRRT, SRSF1, SRSF10, SRSF11, SRSF12, SRSF2, SRSF3, SRSF4, SRSF5, SRSF6, SRSF7, SRSF8, SRSF9, SUGP1, TRA2B, TXNL4A, U2AF1, U2AF1L4, U2AF2, USP39, YBX1.